Organism: Homo sapiens
Source: CORUM
Cell line: HEK-293 cells and CHO-7 cells
Purification: anti tag coimmunoprecipitation
Reference: PMID 21343306

Subunits (3):
- AMFR (autocrine motility factor receptor): E3 ubiquitin-protein ligase AMFR
- ERLIN2 (ER lipid raft associated 2): Erlin-2
- TMUB1 (transmembrane and ubiquitin like domain containing 1): Transmembrane and ubiquitin-like domain-containing protein 1

Complex: AMFR-ERLIN2-TMUB1 complex
Synonyms: GP78-SPFH2-TMUB1 complex
Functions: endoplasmic reticulum; ERAD pathway
